MNXR180400: Acetate--CoA Ligase

Reaction: acetyl-CoA [side 1] + diphosphate [side 1] + AMP [side 2] = acetate [side 1] + ATP [side 1] + CoA [side 1]
Mass and charge balanced. Transport between compartments.
Compounds:
- acetyl-CoA (MNXM1104266; chebi:57288), C23H34N7O17P3S, charge -4, SMILES CC(=O)SCCNC(=O)CCNC(=O)[C@H](O)C(C)(C)COP(=O)([O-])OP(=O)([O-])OC[C@H]1O[C@@H](N2C=NC3=C2N=CN=C3N)[C@H](O)[C@@H]1OP(=O)([O-])[O-]
- diphosphate (MNXM11; chebi:33019), HO7P2, charge -3, SMILES [H]OP(=O)([O-])OP(=O)([O-])[O-]
- AMP (MNXM728294; chebi:456215), C10H12N5O7P, charge -2, SMILES NC1=NC=NC2=C1N=CN2[C@@H]1O[C@H](COP(=O)([O-])[O-])[C@@H](O)[C@H]1O
- acetate (MNXM26; chebi:30089), C2H3O2, charge -1, SMILES CC(=O)[O-]
- ATP (MNXM3; chebi:30616), C10H12N5O13P3, charge -4, SMILES NC1=NC=NC2=C1N=CN2[C@@H]1O[C@H](COP(=O)([O-])OP(=O)([O-])OP(=O)([O-])[O-])[C@@H](O)[C@H]1O
- CoA (MNXM727276; chebi:57287), C21H32N7O16P3S, charge -4, SMILES CC(C)(COP(=O)([O-])OP(=O)([O-])OC[C@H]1O[C@@H](N2C=NC3=C2N=CN=C3N)[C@H](O)[C@@H]1OP(=O)([O-])[O-])[C@@H](O)C(=O)NCCC(=O)NCCS
EC numbers: 6.2.1.1 (acetate--CoA ligase)

The same reaction in each source database:
- ModelSEED rxn33879 (Acetate--CoA Ligase; JM_Cre_140): ATP [inside] + CoA [inside] + Acetate [inside] = PPi [inside] + AMP [outside] + Acetyl-CoA [inside] + H+ [inside]
